hsa-miR-5586-3p
Homo sapiens, miRTarBase

Content: experimentally tested microRNA to target interactions; genes are those of the organism named

Weak evidence from HITS-CLIP, PMID 19536157 (5):
- TRIM66 (tripartite motif containing 66)
- TTC39C (tetratricopeptide repeat domain 39C)
- ZNF549 (zinc finger protein 549)
- PHF7 (PHD finger protein 7)
- OLR1 (oxidized low density lipoprotein receptor 1)

Weak evidence from HITS-CLIP, PMID 23313552 (22):
CLPB, SOD2, ZNF383, ZNF234, WDR20, FBXL3, GFPT1, GPR137C, TUFT1, ALDH1B1, DDX19B, FLOT2, TIMM29, MXRA7, TVP23C, MYLK3, TRAPPC2, HERPUD2, EXOSC2, DOCK7, CDC73, PLXNA3

Weak evidence from HITS-CLIP, PMID 23706177 (1):
- CA6 (carbonic anhydrase 6)

Weak evidence from HITS-CLIP, PMID 23824327 (13):
- DEFB105A (defensin beta 105A)
- CD28 (CD28 molecule)
- RNF115 (ring finger protein 115)
- NUP42 (nucleoporin 42)
- KNSTRN (kinetochore localized astrin (SPAG5) binding protein)
- LIN9 (lin-9 DREAM MuvB core complex component)
- RPAP2 (RNA polymerase II associated protein 2)
- DEFB105B (defensin beta 105B)
- RESF1 (retroelement silencing factor 1)
- CCNG1 (cyclin G1)
- HAUS3 (HAUS augmin like complex subunit 3)
- PPM1A (protein phosphatase, Mg2+/Mn2+ dependent 1A)
- POFUT2 (protein O-fucosyltransferase 2)

Weak evidence from HITS-CLIP, PMID 24906430 (3):
ANGPT4 SPRYD4 REEP5

Weak evidence from HITS-CLIP, PMID 27418678 (3):
- NKAIN1 (sodium/potassium transporting ATPase interacting 1)
- OR7D2 (olfactory receptor family 7 subfamily D member 2)
- TMEM120B (transmembrane protein 120B)

Weak evidence from PAR-CLIP, PMID 20371350 (11):
- CCDC88C (coiled-coil and HOOK domain protein 88C)
- CENPQ (centromere protein Q)
- CHMP4B (charged multivesicular body protein 4B)
- PCSK9 (proprotein convertase subtilisin/kexin type 9)
- PEDS1 (plasmanylethanolamine desaturase 1)
- PEDS1-UBE2V1 (PEDS1-UBE2V1 readthrough)
- SPRTN (SprT-like N-terminal domain)
- SPRY1 (sprouty RTK signaling antagonist 1)
- TOB2 (transducer of ERBB2, 2)
- UBE2V1 (ubiquitin conjugating enzyme E2 V1)
- ZNF678 (zinc finger protein 678)

Weak evidence from PAR-CLIP, PMID 21572407 (19):
ATP13A3, C8orf33, DNAH10OS, EHD3, EMC1, HMGXB4, IKZF3, LIMD1, LPGAT1, PON1, RPS6KA5, SLC24A4, SSH2, TOR1AIP1, TOR1AIP2, YWHAQ, ZBTB44, ZNF331, ZNF460

Weak evidence from PAR-CLIP, PMID 22012620 (7):
- CCN1 (cellular communication network factor 1)
- COX20 (cytochrome c oxidase assembly factor COX20)
- FAM241A (family with sequence similarity 241 member A)
- GREB1 (growth regulating estrogen receptor binding 1)
- RAB32 (RAB32, member RAS oncogene family)
- SIX4 (SIX homeobox 4)
- TRAF3IP2 (TRAF3 interacting protein 2)

Weak evidence from PAR-CLIP, PMID 22100165 (4):
- TEX261 (testis expressed 261)
- EXOC5 (exocyst complex component 5)
- GABRB1 (gamma-aminobutyric acid type A receptor subunit beta1)
- TMEM167B (transmembrane protein 167B)

Weak evidence from PAR-CLIP, PMID 23446348 (8):
ASGR2, CNTN4, CTNNB1, MAGI3, NLRP9, PPP6R3, RTN4RL1, TRAM2

Weak evidence from PAR-CLIP, PMID 23592263 (31):
- AKAP11 (A-kinase anchoring protein 11)
- AR (androgen receptor)
- BBC3 (BCL2 binding component 3)
- BCL3 (BCL3 transcription coactivator)
- COMMD5 (COMM domain containing 5)
- DPM2 (dolichyl-phosphate mannosyltransferase subunit 2, regulatory)
- GRB2 (growth factor receptor bound protein 2)
- GSE1 (Gse1 coiled-coil protein)
- HMGB3 (high mobility group box 3)
- HNRNPUL1 (heterogeneous nuclear ribonucleoprotein U like 1)
- IGF1R (insulin like growth factor 1 receptor)
- IL20RB (interleukin 20 receptor subunit beta)
- IVNS1ABP (influenza virus NS1A binding protein)
- MRPS17 (mitochondrial ribosomal protein S17)
- MRPS23 (mitochondrial ribosomal protein S23)
- NPAT (nuclear protein, coactivator of histone transcription)
- NUCB2 (nucleobindin 2)
- PEBP1 (phosphatidylethanolamine binding protein 1)
- PERP (p53 apoptosis effector related to PMP22)
- RAB5B (RAB5B, member RAS oncogene family)
- RABEPK (Rab9 effector protein with kelch motifs)
- RECK (reversion inducing cysteine rich protein with kazal motifs)
- SOCS3 (suppressor of cytokine signaling 3)
- STMP1 (short transmembrane mitochondrial protein 1)
- TMEM170A (transmembrane protein 170A)
- TRUB2 (TruB pseudouridine synthase family member 2)
- VPS37C (VPS37C subunit of ESCRT-I)
- ZBTB34 (zinc finger and BTB domain containing 34)
- ZFYVE27 (zinc finger FYVE-type containing 27)
- ZMAT5 (zinc finger matrin-type 5)
- ZNF148 (zinc finger protein 148)

Weak evidence from PAR-CLIP, PMID 24398324 (4):
- CREBBP (CREB binding lysine acetyltransferase)
- GXYLT2 (glucoside xylosyltransferase 2)
- TLK1 (tousled like kinase 1)
- TXNIP (thioredoxin interacting protein)

Weak evidence from PAR-CLIP, PMID 26701625 (15):
- LARP1 (La ribonucleoprotein 1, translational regulator)
- ANKRD52 (ankyrin repeat domain 52)
- KRT80 (keratin 80)
- ADGRE5 (adhesion G protein-coupled receptor E5)
- CLU (clusterin)
- SH3GL1 (SH3 domain containing GRB2 like 1, endophilin A2)
- BCL2L1 (BCL2 like 1)
- PTMS (parathymosin)
- KHSRP (KH-type splicing regulatory protein)
- HOXA7 (homeobox A7)
- NIBAN2 (niban apoptosis regulator 2)
- RBM33 (RNA binding motif protein 33)
- SART3 (spliceosome associated factor 3, U4/U6 recycling protein)
- TIRAP (TIR domain containing adaptor protein)
- ACBD7 (acyl-CoA binding domain containing 7)

Weak evidence from PAR-CLIP, PMID 27292025 (39):
ARFGEF1, ARL6IP1, CACNG8, CCDC8, COL9A2, DCP1A, ELAPOR1, FAM117B, FBXO47, FOXL2NB, GNL3L, HERPUD1, HTR5A-AS1, IL17RB, KCNN3, KLF10, LRP10, MAGEA12, MBD3, MRM3, MRPL57, NDUFAF3, PRXL2C, PUS10, QPCT,
RASSF9, RETSAT, RPL10A, SAMD12, SIGLEC9, SMTNL2, SOCS5, SPC24, SPTLC2, STK32A, TSPEAR-AS2, ZNF157, ZNF487, ZNF805
